One subsystem of OptFlux repository model iMA871, a genome-scale metabolic model of an organism that the file does not name: 1 reaction and 2 genes.

- UDP-glucose_C15H24N2O17P2 + alpha-D-Glucose 6-phosphate_C6H13O9P → alpha,alpha-Trehalose 6-phosphate + UDP_C9H14N2O12P2 in the cytoplasm. Alpha,alpha-trehalose-phosphate synthase (UDP-forming) 1 (tpsA, tpsB) (EC 2.4.1.15), encoded by g55704 or g211004.

Genes: g55704, g211004

Subsystem: Trehalose biosynthesis